HNRNPA1
Organism: Homo sapiens

Complexes listed under this subunit:
- HNRNPA1 x2, TNPO1 x2 [PDB; PDB:2h4m]
- HNRNPA1 x2 [PDB; PDB:6dcl, PDB:8ikb, PDB:8iks, PDB:8ik7, PDB:7bx7, PDB:5zgl, PDB:7zj2, PDB:8ikp]
- HT_DM_Cluster91: HNRNPA1, DDX5, HNRNPA2B1, ADSL, PRRC2A, YLPM1, HNRNPA3, HNRNPA0, NCOA6, HNRNPA1L2, PRRC2B, TNRC6A, DDX17, TNRC6C, TNRC6B, PRRC2C [Compleat; PMID 22036573]
- heterogeneous nuclear ribonucleoprotein complex: HNRNPDL, HNRNPR, HNRNPA1, HNRNPL, HNRNPA2B1, PTBP1, HNRNPH3, HNRNPH1, RBMX, HNRNPA3, HNRNPF, HNRNPH2, HNRNPK, HNRNPU, HNRNPA0, HNRNPD, HNRNPUL1, RALY [Compleat; PMID 2687284, 9376072, 7692398, 7499401, 9538234, 9421497, 8107114, 1641332, 7585247, 8521471, 2557628, 9733834, 10858537, 7509195]